Organism: Homo sapiens
Assembly: Heterotetramer

Components:
1. VPS37A (Vacuolar protein sorting-associated protein 37A, UniProt Q8NEZ2), 1 copy
2. MVB12A (Multivesicular body subunit 12A, UniProt Q96EY5), 1 copy
3. TSG101 (Tumor susceptibility gene 101 protein, UniProt Q99816), 1 copy
4. VPS28 (Vacuolar protein sorting-associated protein 28 homolog, UniProt Q9UK41), 1 copy

Reactome: R-HSA-184398
Evidence: biological system reconstruction evidence based on paralogy evidence used in manual assertion (ECO:0005546)
References: PMID 32424346, PMID 17145965, PMID 18005716

Complex: ESCRT-I complex, VPS37A-MVB12A variant
Complex Portal accession: CPX-7162

The ESCRT machinery, consisting of ESCRT-0 (this complex), -I, -II (CPX-2506), -III (CPX-329) and -IV (VPS4A/B complex, CPX-338) has been implicated in membrane scission steps, transforming a single, continuous bilayer into two distinct bilayers, either from within the neck of a vesicle budding away from the cytoplasm or from within a membrane tubule, while segregating cargo throughout the process. Membrane fission processes include: a) the sorting of multivesicular bodies (MVB) in the endocytic pathway; cargoes destined for inclusion into the MVB pathway are covalently modified with ubiquitin, recognized by ubiquitin-binding domains in the early ESCRTs (ESCRT-0, -I, and -II) and sequestered into endosomal microdomains that bud into the endosome as intralumenal vesicles aided by ESCRT-III, b) downregulation of cell-surface receptors, c) repair of plasma membrane wounds, d) abscission of the cellular bridge during cytokineses, d) nuclear envelope sealing by annular fusion and e) budding of virions (especially HIV-1) from the plasma membrane. The ESCRT machinery seems to play an indirect role in the proper functioning of cellular polarity and migration, the miRNA machinery and gene expression regulation. ESCRT-0 binds to and clusters ubiquitinated cargo for delivery into MVBs, and recruits clathrin, ubiquitin ligases, and deubiquitinating enzymes. ESCRT-0 recruits ESCRT-I which engages ESCRT-II to nucleate ESCRT-III polymerization. VPS4A/B complex, also known as ESCRT-IV, disassembles ESCRT-III to recycle its subunits. The ESCRT-III complex facilitates changes in membrane architecture by oligomerizing to form spiral, filament-like tubules, accumulation of which is associated with membrane constriction and fission. Disassembly of ESCRT-III by VPS4A/B may be a required step for fission.

Properties: TSG101, VPS37, and MVB12 assemble into a stalk that consists in part of an unusual antiparallel coiled-coil. TSG101, VPS28, and VPS37 form a headpiece region consisting of three pairs of antiparallel helices, one pair from each subunit, spread out in the shape of a fan. A binary TSG101-VPS37 complex is required to create a high affinity MVB12A binding site. There is some evidence of selectivity of pairings of VPS37 and MVB12/UBAP1 family members within ESCRT-I.

Gene Ontology: ESCRT I complex (GO:0000813); endosome membrane (GO:0010008); multivesicular body assembly (GO:0036258); protein transport to vacuole involved in ubiquitin-dependent protein catabolic process via the multivesicular body sorting pathway (GO:0043328); membrane fission (GO:0090148)